Reaction: keto-D-fructose (MNXM1363863) [side 1] + an [HPr protein]-Npi-phospho-L-histidine (MNXM162243) [side 2] = D-fructose 1-phosphate (MNXM149012) [side 2] + an [HPr]-L-histidine (MNXM162244) [side 2]
Not balanced or not checked. Transport between compartments.

The same reaction in each source database:
- MetaCyc: an [HPr protein]-Npi-phospho-L-histidine [inside] + D-fructose [outside] => D-fructose 1-phosphate [inside] + an [HPr]-L-histidine [inside]

Names: protein-N(pi)-phosphohistidine--D-fructose phosphotransferase
EC numbers: 2.7.1.202 (protein-N(pi)-phosphohistidine--D-fructose phosphotransferase)
Source identifiers: MetaCyc RXN-15084
MetaNetX MNXR119131
